Fatty acid biosynthesis in Desulfotalea psychrophila (strain LSv54 / DSM 12343)

Class: Lipid metabolism

Member: Beta-ketoacyl-[acyl-carrier-protein] synthase III, gene fabH (DP2793), UniProt Q6AJF8, EC 2.3.1.180
  malonyl-[ACP] + acetyl-CoA + H(+) = 3-oxobutanoyl-[ACP] + CO2 + CoA [RHEA:12080]
  Location: Cytoplasm
  Evidence for the pathway: by sequence model
